Reaction: monoacylglycerol acylhydrolase
KEGG reaction R07293

Equation
1-Acylglycerol + H2O <=> Glycerol + Carboxylate

Compounds
- H2O (C00001, H2O)
- Carboxylate (C00060, CO2R)
- Glycerol (C00116, C3H8O3)
- 1-Acylglycerol (C01885, C4H7O4R)

Substrate-product pairs
- Carboxylate / 1-Acylglycerol (RC00020)
- Glycerol / 1-Acylglycerol (RC00041)

Enzymes
- hormone-sensitive lipase (EC 3.1.1.79)

Cross-references
- RHEA: 15248
